Il16 (MGI:MGI:1270855)
GO-CAM causal activity model. Organism: Mus musculus.

Annotated activities:
- Il16 has cytokine activity [direct assay: PMID 9637508]
- Il16 acts causally upstream of or within leukocyte chemotaxis [direct assay: PMID 9637508]
- Il16 acts causally upstream of or within induction of positive chemotaxis [direct assay: PMID 9637508]
- Il16 has protein binding; input Il6 [physical interaction: PMID 9637508]
Other statements:
- Il16 (located in intracellular anatomical structure) [direct assay: PMID 9598300]